Causal activity model. Organism: Mus musculus.

1. activity of Ext1 [PMID 29545125]
   is causally upstream of or within step 2 (smoothened signaling pathway) [PMID 29545125] (Ihh signaling)

2. smoothened signaling pathway
   part of: chondrocyte differentiation involved in endochondral bone morphogenesis [PMID 29545125]

3. activity of Ext1 [PMID 29545125]
   is causally upstream of or within step 4 (canonical Wnt signaling pathway) [PMID 29545125]

4. canonical Wnt signaling pathway
   part of: cell fate commitment (occurs in chondrocyte) [PMID 29545125]

5. activity of Ext1 [PMID 29545125]
   is causally upstream of or within step 6 (fibroblast growth factor receptor signaling pathway) [PMID 29545125]

6. fibroblast growth factor receptor signaling pathway
   part of: chondrocyte proliferation [PMID 29545125]

7. activity of Ext1 [PMID 29545125]
   is causally upstream of or within endochondral bone morphogenesis [PMID 29545125]

8. activity of Ext1 [PMID 29545125]
   is causally upstream of or within step 9 (fibroblast growth factor receptor signaling pathway) [PMID 29545125]

9. fibroblast growth factor receptor signaling pathway
   part of: chondrocyte differentiation involved in endochondral bone morphogenesis [PMID 29545125]

Gene products: Ext1

Model: Ext1 mouse PMID:29545125